Ortholog: L-arabinose transport system permease protein
KEGG ortholog K10538
Symbol: araH

## Pathways
ABC transporters (map02010)

## Functional classification
KEGG Orthology (KO) > Brite Hierarchies > Protein families: signaling and cellular processes > Transporters
Transporters > ABC transporters, prokaryotic type > Saccharide, polyol, and lipid transporters > L-Arabinose transporter

## Genes in model organisms
Escherichia coli K-12 MG1655: araH

## Cross-references
COG: COG1172
TC: 3.A.1.2.2

## References
Scripture JB et al. High-affinity L-arabinose transport operon. Nucleotide sequence and analysis of gene products. J Mol Biol 197:37-46 (1987) PMID:2445996
Kehres DG and Hogg RW. Escherichia coli K12 arabinose-binding protein mutants with altered transport properties. Protein Sci 1:1652-60 (1992) PMID:1304895
